Regulon: T-box(Gly) regulon
Species: Staphylococcus capitis SK14
Database: RegPrecise 3
Biological process: Amino acid metabolism
Effector: Gly-tRNA
Regulator family: RF00230
Regulog: T-box(Gly) - Staphylococcaceae
Regulator type: RNA regulatory element
Size: 1 genes in 1 operons
Method: comparative genomics reconstruction; positions are relative to the first gene's start codon

Regulated operons:
- glyS. Element: TTTCAATTAGAATAA... at -264 (score 13.9). Genes: glyS (STACA0001_1907): Glycyl-tRNA synthetase (EC 6.1.1.14).
